Proposed model for future research into pathogenesis of DAIH
Autoimmune Liver Disease Post-Liver Transplantation: A Summary and Proposed Areas for Future Research. Catherine Edmunds, et al. Transplantation. 2016 Mar;100(3):515-524. PMC4764021, F2

Proposed model for future research into pathogenesis of DAIH. Acute rejection episodes may prime the immune system to mount a self-directed response. Acute rejection is initiated by the large number of recipient T cells that recognize donor alloantigens encoded by MHC., Alloantigen presentation may be via direct pathway or indirect pathway. Graft injury reveals previously unseen epitopes. IL-17 would contribute to an inflammatory milieu and lead to the production of antibodies by B cells. In the absence of other negative regulatory mechanisms, this possibly contributes to the development of autoimmunity.
